Organism: Brassica juncea (Indian mustard) (Sinapis juncea)

Member: Omega-6 fatty acid desaturase, endoplasmic reticulum, UniProt Q39287, EC 1.14.19.-
  Location: Endoplasmic reticulum membrane; Multi-pass membrane protein
  Function: ER (microsomal) omega-6 fatty acid desaturase introduces the second double bond in the biosynthesis of 18:3 fatty acids, important constituents of plant membranes. It is thought to use cytochrome b5 as an electron donor and to act on fatty acids esterified to phosphatidylcholine and, possibly, other phospholipids (By similarity).

Pathway: polyunsaturated fatty acid biosynthesis (lipid metabolism) in Brassica juncea (Indian mustard) (Sinapis juncea).
